Ligand: KIR2DS4
Organism: Homo sapiens
Protein name: Killer cell immunoglobulin-like receptor 2DS4

Receptors in cell-cell communication lists:
- GP6 (Platelet glycoprotein VI): listed by Cellinker (via LIANA)
- LILRB2 (Leukocyte immunoglobulin-like receptor subfamily B member 2): listed by Cellinker (via LIANA)
- SIGLEC6 (Sialic acid-binding Ig-like lectin 6): listed by Cellinker (via LIANA)